Nakano2010_Synaptic_Plasticity (BioModels MODEL1101170000) (part 2 of 3)

Publication: PMID 20169176

This is an SBML version of the model described in: A kinetic model of dopamine- and calcium-dependent striatal synaptic plasticity.
Nakano T, Doi T, Yoshimoto J, Doya K. PLoS Comput Biol. 2010 Feb 12;6(2):e1000670. PMID: 20169176 ; DOI: 10.1371/journal.pcbi.1000670
Abstract:
Corticostriatal synapse plasticity of medium spiny neurons is regulated by glutamate input from the cortex and dopamine input from the substantia nigra. While cortical stimulation alone results in long-term depression (LTD), the combination with dopamine switches LTD to long-term potentiation (LTP), which is known as dopamine-dependent plasticity. LTP is also induced by cortical stimulation in magnesium-free solution, which leads to massive calcium influx through NMDA-type receptors and is regarded as calcium-dependent plasticity. Signaling cascades in the corticostriatal spines are currently under investigation. However, because of the existence of multiple excitatory and inhibitory pathways with loops, the mechanisms regulating the two types of plasticity remain poorly understood. A signaling pathway model of spines that express D1-type dopamine receptors was constructed to analyze the dynamic mechanisms of dopamine- and calcium-dependent plasticity. The model incorporated all major signaling molecules, including dopamine- and cyclic AMP-regulated phosphoprotein with a molecular weight of 32 kDa (DARPP32), as well as AMPA receptor trafficking in the post-synaptic membrane. Simulations with dopamine and calcium inputs reproduced dopamine- and calcium-dependent plasticity. Further in silico experiments revealed that the positive feedback loop consisted of protein kinase A (PKA), protein phosphatase 2A (PP2A), and the phosphorylation site at threonine 75 of DARPP-32 (Thr75) served as the major switch for inducing LTD and LTP. Calcium input modulated this loop through the PP2B (phosphatase 2B)-CK1 (casein kinase 1)-Cdk5 (cyclin-dependent kinase 5)-Thr75 pathway and PP2A, whereas calcium and dopamine input activated the loop via PKA activation by cyclic AMP (cAMP). The positive feedback loop displayed robust bi-stable responses following changes in the reaction parameters. Increased basal dopamine levels disrupted this dopamine-dependent plasticity. The present model elucidated the mechanisms involved in bidirectional regulation of corticostriatal synapses and will allow for further exploration into causes and therapies for dysfunctions such as drug addiction.
The model was encoded from the supplemental material accompanying the article.
The stimuli used in the article are hard to implement in SBML, so right now the model does not reproduce the results given in the article.
Originally created by libAntimony v1.4 (using libSBML 3.4.1)

67. PP2A_Ca_GluR_I_845p_formation: PP2A_Ca [spine] + GluR_I_845p [spine] <=> PP2A_Ca_GluR_I_845p [spine]
   rate = spine * (kf_enz(kcat_PP2A_Ca_GluR_I_845p, KM_PP2A_Ca_GluR_I_845p) * PP2A_Ca * GluR_I_845p - kb_enz(kcat_PP2A_Ca_GluR_I_845p) * PP2A_Ca_GluR_I_845p)
68. PP2A_Ca_GluR_I_release: PP2A_Ca_GluR_I_845p [spine] => PP2A_Ca [spine] + GluR_I [spine]
   rate = spine * kcat_PP2A_Ca_GluR_I_845p * PP2A_Ca_GluR_I_845p
69. CaM_Ca2_CaNAB_Ca4_D34_formation: CaM_Ca2_CaNAB_Ca4 [spine] + D34 [spine] <=> CaM_Ca2_CaNAB_Ca4_D34 [spine]
   rate = spine * (kf_enz(kcat_CaM_Ca2_CaNAB_Ca4_D34, KM_CaM_Ca2_CaNAB_Ca4_D34) * CaM_Ca2_CaNAB_Ca4 * D34 - kb_enz(kcat_CaM_Ca2_CaNAB_Ca4_D34) * CaM_Ca2_CaNAB_Ca4_D34)
70. CaM_Ca2_CaNAB_Ca4_D_release: CaM_Ca2_CaNAB_Ca4_D34 [spine] => CaM_Ca2_CaNAB_Ca4 [spine] + D [spine]
   rate = spine * kcat_CaM_Ca2_CaNAB_Ca4_D34 * CaM_Ca2_CaNAB_Ca4_D34
71. CaM_Ca2_CaNAB_Ca4_D34_75_formation: CaM_Ca2_CaNAB_Ca4 [spine] + D34_75 [spine] <=> CaM_Ca2_CaNAB_Ca4_D34_75 [spine]
   rate = spine * (kf_enz(kcat_CaM_Ca2_CaNAB_Ca4_D34_75, KM_CaM_Ca2_CaNAB_Ca4_D34_75) * CaM_Ca2_CaNAB_Ca4 * D34_75 - kb_enz(kcat_CaM_Ca2_CaNAB_Ca4_D34_75) * CaM_Ca2_CaNAB_Ca4_D34_75)
72. CaM_Ca2_CaNAB_Ca4_D75_release: CaM_Ca2_CaNAB_Ca4_D34_75 [spine] => CaM_Ca2_CaNAB_Ca4 [spine] + D75 [spine]
   rate = spine * kcat_CaM_Ca2_CaNAB_Ca4_D34_75 * CaM_Ca2_CaNAB_Ca4_D34_75
73. CaM_Ca2_CaNAB_Ca4_D34_137_formation: CaM_Ca2_CaNAB_Ca4 [spine] + D34_137 [spine] <=> CaM_Ca2_CaNAB_Ca4_D34_137 [spine]
   rate = spine * (kf_enz(kcat_CaM_Ca2_CaNAB_Ca4_D34_137, KM_CaM_Ca2_CaNAB_Ca4_D34_137) * CaM_Ca2_CaNAB_Ca4 * D34_137 - kb_enz(kcat_CaM_Ca2_CaNAB_Ca4_D34_137) * CaM_Ca2_CaNAB_Ca4_D34_137)
74. CaM_Ca2_CaNAB_Ca4_D137_release: CaM_Ca2_CaNAB_Ca4_D34_137 [spine] => CaM_Ca2_CaNAB_Ca4 [spine] + D137 [spine]
   rate = spine * kcat_CaM_Ca2_CaNAB_Ca4_D34_137 * CaM_Ca2_CaNAB_Ca4_D34_137
75. CaM_Ca2_CaNAB_Ca4_D34_75_137_formation: CaM_Ca2_CaNAB_Ca4 [spine] + D34_75_137 [spine] <=> CaM_Ca2_CaNAB_Ca4_D34_75_137 [spine]
   rate = spine * (kf_enz(kcat_CaM_Ca2_CaNAB_Ca4_D34_75_137, KM_CaM_Ca2_CaNAB_Ca4_D34_75_137) * CaM_Ca2_CaNAB_Ca4 * D34_75_137 - kb_enz(kcat_CaM_Ca2_CaNAB_Ca4_D34_75_137) * CaM_Ca2_CaNAB_Ca4_D34_75_137)
76. CaM_Ca2_CaNAB_Ca4_D75_137_release: CaM_Ca2_CaNAB_Ca4_D34_75_137 [spine] => CaM_Ca2_CaNAB_Ca4 [spine] + D75_137 [spine]
   rate = spine * kcat_CaM_Ca2_CaNAB_Ca4_D34_75_137 * CaM_Ca2_CaNAB_Ca4_D34_75_137
77. CaM_Ca2_CaNAB_Ca4_PP1_D34_formation: CaM_Ca2_CaNAB_Ca4 [spine] + PP1_D34 [spine] <=> CaM_Ca2_CaNAB_Ca4_PP1_D34 [spine]
   rate = spine * (kf_enz(kcat_CaM_Ca2_CaNAB_Ca4_PP1_D34, KM_CaM_Ca2_CaNAB_Ca4_PP1_D34) * CaM_Ca2_CaNAB_Ca4 * PP1_D34 - kb_enz(kcat_CaM_Ca2_CaNAB_Ca4_PP1_D34) * CaM_Ca2_CaNAB_Ca4_PP1_D34)
78. CaM_Ca2_CaNAB_Ca4_PP1_D_release: CaM_Ca2_CaNAB_Ca4_PP1_D34 [spine] => CaM_Ca2_CaNAB_Ca4 [spine] + PP1_D [spine]
   rate = spine * kcat_CaM_Ca2_CaNAB_Ca4_PP1_D34 * CaM_Ca2_CaNAB_Ca4_PP1_D34
79. CaM_Ca2_CaNAB_Ca4_PP1_D34_75_formation: CaM_Ca2_CaNAB_Ca4 [spine] + PP1_D34_75 [spine] <=> CaM_Ca2_CaNAB_Ca4_PP1_D34_75 [spine]
   rate = spine * (kf_enz(kcat_CaM_Ca2_CaNAB_Ca4_PP1_D34_75, KM_CaM_Ca2_CaNAB_Ca4_PP1_D34_75) * CaM_Ca2_CaNAB_Ca4 * PP1_D34_75 - kb_enz(kcat_CaM_Ca2_CaNAB_Ca4_PP1_D34_75) * CaM_Ca2_CaNAB_Ca4_PP1_D34_75)
80. CaM_Ca2_CaNAB_Ca4_PP1_D75_release: CaM_Ca2_CaNAB_Ca4_PP1_D34_75 [spine] => CaM_Ca2_CaNAB_Ca4 [spine] + PP1_D75 [spine]
   rate = spine * kcat_CaM_Ca2_CaNAB_Ca4_PP1_D34_75 * CaM_Ca2_CaNAB_Ca4_PP1_D34_75
81. CaM_Ca2_CaNAB_Ca4_PP1_D34_137_formation: CaM_Ca2_CaNAB_Ca4 [spine] + PP1_D34_137 [spine] <=> CaM_Ca2_CaNAB_Ca4_PP1_D34_137 [spine]
   rate = spine * (kf_enz(kcat_CaM_Ca2_CaNAB_Ca4_PP1_D34_137, KM_CaM_Ca2_CaNAB_Ca4_PP1_D34_137) * CaM_Ca2_CaNAB_Ca4 * PP1_D34_137 - kb_enz(kcat_CaM_Ca2_CaNAB_Ca4_PP1_D34_137) * CaM_Ca2_CaNAB_Ca4_PP1_D34_137)
82. CaM_Ca2_CaNAB_Ca4_PP1_D137_release: CaM_Ca2_CaNAB_Ca4_PP1_D34_137 [spine] => CaM_Ca2_CaNAB_Ca4 [spine] + PP1_D137 [spine]
   rate = spine * kcat_CaM_Ca2_CaNAB_Ca4_PP1_D34_137 * CaM_Ca2_CaNAB_Ca4_PP1_D34_137
83. CaM_Ca2_CaNAB_Ca4_PP1_D34_75_137_formation: CaM_Ca2_CaNAB_Ca4 [spine] + PP1_D34_75_137 [spine] <=> CaM_Ca2_CaNAB_Ca4_PP1_D34_75_137 [spine]
   rate = spine * (kf_enz(kcat_CaM_Ca2_CaNAB_Ca4_PP1_D34_75_137, KM_CaM_Ca2_CaNAB_Ca4_PP1_D34_75_137) * CaM_Ca2_CaNAB_Ca4 * PP1_D34_75_137 - kb_enz(kcat_CaM_Ca2_CaNAB_Ca4_PP1_D34_75_137) * CaM_Ca2_CaNAB_Ca4_PP1_D34_75_137)
84. CaM_Ca2_CaNAB_Ca4_PP1_D75_137_release: CaM_Ca2_CaNAB_Ca4_PP1_D34_75_137 [spine] => CaM_Ca2_CaNAB_Ca4 [spine] + PP1_D75_137 [spine]
   rate = spine * kcat_CaM_Ca2_CaNAB_Ca4_PP1_D34_75_137 * CaM_Ca2_CaNAB_Ca4_PP1_D34_75_137
85. CaM_Ca2_CaNAB_Ca4_I1_p_formation: CaM_Ca2_CaNAB_Ca4 [spine] + I1_p [spine] <=> CaM_Ca2_CaNAB_Ca4_I1_p [spine]
   rate = spine * (kf_enz(kcat_CaM_Ca2_CaNAB_Ca4_I1_p, KM_CaM_Ca2_CaNAB_Ca4_I1_p) * CaM_Ca2_CaNAB_Ca4 * I1_p - kb_enz(kcat_CaM_Ca2_CaNAB_Ca4_I1_p) * CaM_Ca2_CaNAB_Ca4_I1_p)
86. CaM_Ca2_CaNAB_Ca4_I1_release: CaM_Ca2_CaNAB_Ca4_I1_p [spine] => CaM_Ca2_CaNAB_Ca4 [spine] + I1 [spine]
   rate = spine * kcat_CaM_Ca2_CaNAB_Ca4_I1_p * CaM_Ca2_CaNAB_Ca4_I1_p
87. CaM_Ca2_CaNAB_Ca4_PP1_I1_p_formation: CaM_Ca2_CaNAB_Ca4 [spine] + PP1_I1_p [spine] <=> CaM_Ca2_CaNAB_Ca4_PP1_I1_p [spine]
   rate = spine * (kf_enz(kcat_CaM_Ca2_CaNAB_Ca4_PP1_I1_p, KM_CaM_Ca2_CaNAB_Ca4_PP1_I1_p) * CaM_Ca2_CaNAB_Ca4 * PP1_I1_p - kb_enz(kcat_CaM_Ca2_CaNAB_Ca4_PP1_I1_p) * CaM_Ca2_CaNAB_Ca4_PP1_I1_p)
88. CaM_Ca2_CaNAB_Ca4_PP1_I1_release: CaM_Ca2_CaNAB_Ca4_PP1_I1_p [spine] => CaM_Ca2_CaNAB_Ca4 [spine] + PP1_I1 [spine]
   rate = spine * kcat_CaM_Ca2_CaNAB_Ca4_PP1_I1_p * CaM_Ca2_CaNAB_Ca4_PP1_I1_p
89. CaM_Ca2_CaNAB_Ca4_CK1p_formation: CaM_Ca2_CaNAB_Ca4 [spine] + CK1p [spine] <=> CaM_Ca2_CaNAB_Ca4_CK1p [spine]
   rate = spine * (kf_enz(kcat_CaM_Ca2_CaNAB_Ca4_CK1p, KM_CaM_Ca2_CaNAB_Ca4_CK1p) * CaM_Ca2_CaNAB_Ca4 * CK1p - kb_enz(kcat_CaM_Ca2_CaNAB_Ca4_CK1p) * CaM_Ca2_CaNAB_Ca4_CK1p)
90. CaM_Ca2_CaNAB_Ca4_CK1_release: CaM_Ca2_CaNAB_Ca4_CK1p [spine] => CaM_Ca2_CaNAB_Ca4 [spine] + CK1 [spine]
   rate = spine * kcat_CaM_Ca2_CaNAB_Ca4_CK1p * CaM_Ca2_CaNAB_Ca4_CK1p
91. CaM_Ca3_CaNAB_Ca4_D34_formation: CaM_Ca3_CaNAB_Ca4 [spine] + D34 [spine] <=> CaM_Ca3_CaNAB_Ca4_D34 [spine]
   rate = spine * (kf_enz(kcat_CaM_Ca3_CaNAB_Ca4_D34, KM_CaM_Ca3_CaNAB_Ca4_D34) * CaM_Ca3_CaNAB_Ca4 * D34 - kb_enz(kcat_CaM_Ca3_CaNAB_Ca4_D34) * CaM_Ca3_CaNAB_Ca4_D34)
92. CaM_Ca3_CaNAB_Ca4_D_release: CaM_Ca3_CaNAB_Ca4_D34 [spine] => CaM_Ca3_CaNAB_Ca4 [spine] + D [spine]
   rate = spine * kcat_CaM_Ca3_CaNAB_Ca4_D34 * CaM_Ca3_CaNAB_Ca4_D34
93. CaM_Ca3_CaNAB_Ca4_D34_75_formation: CaM_Ca3_CaNAB_Ca4 [spine] + D34_75 [spine] <=> CaM_Ca3_CaNAB_Ca4_D34_75 [spine]
   rate = spine * (kf_enz(kcat_CaM_Ca3_CaNAB_Ca4_D34_75, KM_CaM_Ca3_CaNAB_Ca4_D34_75) * CaM_Ca3_CaNAB_Ca4 * D34_75 - kb_enz(kcat_CaM_Ca3_CaNAB_Ca4_D34_75) * CaM_Ca3_CaNAB_Ca4_D34_75)
94. CaM_Ca3_CaNAB_Ca4_D75_release: CaM_Ca3_CaNAB_Ca4_D34_75 [spine] => CaM_Ca3_CaNAB_Ca4 [spine] + D75 [spine]
   rate = spine * kcat_CaM_Ca3_CaNAB_Ca4_D34_75 * CaM_Ca3_CaNAB_Ca4_D34_75
95. CaM_Ca3_CaNAB_Ca4_D34_137_formation: CaM_Ca3_CaNAB_Ca4 [spine] + D34_137 [spine] <=> CaM_Ca3_CaNAB_Ca4_D34_137 [spine]
   rate = spine * (kf_enz(kcat_CaM_Ca3_CaNAB_Ca4_D34_137, KM_CaM_Ca3_CaNAB_Ca4_D34_137) * CaM_Ca3_CaNAB_Ca4 * D34_137 - kb_enz(kcat_CaM_Ca3_CaNAB_Ca4_D34_137) * CaM_Ca3_CaNAB_Ca4_D34_137)
96. CaM_Ca3_CaNAB_Ca4_D137_release: CaM_Ca3_CaNAB_Ca4_D34_137 [spine] => CaM_Ca3_CaNAB_Ca4 [spine] + D137 [spine]
   rate = spine * kcat_CaM_Ca3_CaNAB_Ca4_D34_137 * CaM_Ca3_CaNAB_Ca4_D34_137
97. CaM_Ca3_CaNAB_Ca4_D34_75_137_formation: CaM_Ca3_CaNAB_Ca4 [spine] + D34_75_137 [spine] <=> CaM_Ca3_CaNAB_Ca4_D34_75_137 [spine]
   rate = spine * (kf_enz(kcat_CaM_Ca3_CaNAB_Ca4_D34_75_137, KM_CaM_Ca3_CaNAB_Ca4_D34_75_137) * CaM_Ca3_CaNAB_Ca4 * D34_75_137 - kb_enz(kcat_CaM_Ca3_CaNAB_Ca4_D34_75_137) * CaM_Ca3_CaNAB_Ca4_D34_75_137)
98. CaM_Ca3_CaNAB_Ca4_D75_137_release: CaM_Ca3_CaNAB_Ca4_D34_75_137 [spine] => CaM_Ca3_CaNAB_Ca4 [spine] + D75_137 [spine]
   rate = spine * kcat_CaM_Ca3_CaNAB_Ca4_D34_75_137 * CaM_Ca3_CaNAB_Ca4_D34_75_137
99. CaM_Ca3_CaNAB_Ca4_PP1_D34_formation: CaM_Ca3_CaNAB_Ca4 [spine] + PP1_D34 [spine] <=> CaM_Ca3_CaNAB_Ca4_PP1_D34 [spine]
   rate = spine * (kf_enz(kcat_CaM_Ca3_CaNAB_Ca4_PP1_D34, KM_CaM_Ca3_CaNAB_Ca4_PP1_D34) * CaM_Ca3_CaNAB_Ca4 * PP1_D34 - kb_enz(kcat_CaM_Ca3_CaNAB_Ca4_PP1_D34) * CaM_Ca3_CaNAB_Ca4_PP1_D34)
100. CaM_Ca3_CaNAB_Ca4_PP1_D_release: CaM_Ca3_CaNAB_Ca4_PP1_D34 [spine] => CaM_Ca3_CaNAB_Ca4 [spine] + PP1_D [spine]
   rate = spine * kcat_CaM_Ca3_CaNAB_Ca4_PP1_D34 * CaM_Ca3_CaNAB_Ca4_PP1_D34
101. CaM_Ca3_CaNAB_Ca4_PP1_D34_75_formation: CaM_Ca3_CaNAB_Ca4 [spine] + PP1_D34_75 [spine] <=> CaM_Ca3_CaNAB_Ca4_PP1_D34_75 [spine]
   rate = spine * (kf_enz(kcat_CaM_Ca3_CaNAB_Ca4_PP1_D34_75, KM_CaM_Ca3_CaNAB_Ca4_PP1_D34_75) * CaM_Ca3_CaNAB_Ca4 * PP1_D34_75 - kb_enz(kcat_CaM_Ca3_CaNAB_Ca4_PP1_D34_75) * CaM_Ca3_CaNAB_Ca4_PP1_D34_75)
102. CaM_Ca3_CaNAB_Ca4_PP1_D75_release: CaM_Ca3_CaNAB_Ca4_PP1_D34_75 [spine] => CaM_Ca3_CaNAB_Ca4 [spine] + PP1_D75 [spine]
   rate = spine * kcat_CaM_Ca3_CaNAB_Ca4_PP1_D34_75 * CaM_Ca3_CaNAB_Ca4_PP1_D34_75
103. CaM_Ca3_CaNAB_Ca4_PP1_D34_137_formation: CaM_Ca3_CaNAB_Ca4 [spine] + PP1_D34_137 [spine] <=> CaM_Ca3_CaNAB_Ca4_PP1_D34_137 [spine]
   rate = spine * (kf_enz(kcat_CaM_Ca3_CaNAB_Ca4_PP1_D34_137, KM_CaM_Ca3_CaNAB_Ca4_PP1_D34_137) * CaM_Ca3_CaNAB_Ca4 * PP1_D34_137 - kb_enz(kcat_CaM_Ca3_CaNAB_Ca4_PP1_D34_137) * CaM_Ca3_CaNAB_Ca4_PP1_D34_137)
104. CaM_Ca3_CaNAB_Ca4_PP1_D137_release: CaM_Ca3_CaNAB_Ca4_PP1_D34_137 [spine] => CaM_Ca3_CaNAB_Ca4 [spine] + PP1_D137 [spine]
   rate = spine * kcat_CaM_Ca3_CaNAB_Ca4_PP1_D34_137 * CaM_Ca3_CaNAB_Ca4_PP1_D34_137
105. CaM_Ca3_CaNAB_Ca4_PP1_D34_75_137_formation: CaM_Ca3_CaNAB_Ca4 [spine] + PP1_D34_75_137 [spine] <=> CaM_Ca3_CaNAB_Ca4_PP1_D34_75_137 [spine]
   rate = spine * (kf_enz(kcat_CaM_Ca3_CaNAB_Ca4_PP1_D34_75_137, KM_CaM_Ca3_CaNAB_Ca4_PP1_D34_75_137) * CaM_Ca3_CaNAB_Ca4 * PP1_D34_75_137 - kb_enz(kcat_CaM_Ca3_CaNAB_Ca4_PP1_D34_75_137) * CaM_Ca3_CaNAB_Ca4_PP1_D34_75_137)
106. CaM_Ca3_CaNAB_Ca4_PP1_D75_137_release: CaM_Ca3_CaNAB_Ca4_PP1_D34_75_137 [spine] => CaM_Ca3_CaNAB_Ca4 [spine] + PP1_D75_137 [spine]
   rate = spine * kcat_CaM_Ca3_CaNAB_Ca4_PP1_D34_75_137 * CaM_Ca3_CaNAB_Ca4_PP1_D34_75_137
107. CaM_Ca3_CaNAB_Ca4_I1_p_formation: CaM_Ca3_CaNAB_Ca4 [spine] + I1_p [spine] <=> CaM_Ca3_CaNAB_Ca4_I1_p [spine]
   rate = spine * (kf_enz(kcat_CaM_Ca3_CaNAB_Ca4_I1_p, KM_CaM_Ca3_CaNAB_Ca4_I1_p) * CaM_Ca3_CaNAB_Ca4 * I1_p - kb_enz(kcat_CaM_Ca3_CaNAB_Ca4_I1_p) * CaM_Ca3_CaNAB_Ca4_I1_p)
108. CaM_Ca3_CaNAB_Ca4_I1_release: CaM_Ca3_CaNAB_Ca4_I1_p [spine] => CaM_Ca3_CaNAB_Ca4 [spine] + I1 [spine]
   rate = spine * kcat_CaM_Ca3_CaNAB_Ca4_I1_p * CaM_Ca3_CaNAB_Ca4_I1_p
109. CaM_Ca3_CaNAB_Ca4_PP1_I1_p_formation: CaM_Ca3_CaNAB_Ca4 [spine] + PP1_I1_p [spine] <=> CaM_Ca3_CaNAB_Ca4_PP1_I1_p [spine]
   rate = spine * (kf_enz(kcat_CaM_Ca3_CaNAB_Ca4_PP1_I1_p, KM_CaM_Ca3_CaNAB_Ca4_PP1_I1_p) * CaM_Ca3_CaNAB_Ca4 * PP1_I1_p - kb_enz(kcat_CaM_Ca3_CaNAB_Ca4_PP1_I1_p) * CaM_Ca3_CaNAB_Ca4_PP1_I1_p)
110. CaM_Ca3_CaNAB_Ca4_PP1_I1_release: CaM_Ca3_CaNAB_Ca4_PP1_I1_p [spine] => CaM_Ca3_CaNAB_Ca4 [spine] + PP1_I1 [spine]
   rate = spine * kcat_CaM_Ca3_CaNAB_Ca4_PP1_I1_p * CaM_Ca3_CaNAB_Ca4_PP1_I1_p
111. CaM_Ca3_CaNAB_Ca4_CK1p_formation: CaM_Ca3_CaNAB_Ca4 [spine] + CK1p [spine] <=> CaM_Ca3_CaNAB_Ca4_CK1p [spine]
   rate = spine * (kf_enz(kcat_CaM_Ca3_CaNAB_Ca4_CK1p, KM_CaM_Ca3_CaNAB_Ca4_CK1p) * CaM_Ca3_CaNAB_Ca4 * CK1p - kb_enz(kcat_CaM_Ca3_CaNAB_Ca4_CK1p) * CaM_Ca3_CaNAB_Ca4_CK1p)
112. CaM_Ca3_CaNAB_Ca4_CK1_release: CaM_Ca3_CaNAB_Ca4_CK1p [spine] => CaM_Ca3_CaNAB_Ca4 [spine] + CK1 [spine]
   rate = spine * kcat_CaM_Ca3_CaNAB_Ca4_CK1p * CaM_Ca3_CaNAB_Ca4_CK1p
113. CaM_Ca4_CaNAB_Ca4_D34_formation: CaM_Ca4_CaNAB_Ca4 [spine] + D34 [spine] <=> CaM_Ca4_CaNAB_Ca4_D34 [spine]
   rate = spine * (kf_enz(kcat_CaM_Ca4_CaNAB_Ca4_D34, KM_CaM_Ca4_CaNAB_Ca4_D34) * CaM_Ca4_CaNAB_Ca4 * D34 - kb_enz(kcat_CaM_Ca4_CaNAB_Ca4_D34) * CaM_Ca4_CaNAB_Ca4_D34)
114. CaM_Ca4_CaNAB_Ca4_D_release: CaM_Ca4_CaNAB_Ca4_D34 [spine] => CaM_Ca4_CaNAB_Ca4 [spine] + D [spine]
   rate = spine * kcat_CaM_Ca4_CaNAB_Ca4_D34 * CaM_Ca4_CaNAB_Ca4_D34
115. CaM_Ca4_CaNAB_Ca4_D34_75_formation: CaM_Ca4_CaNAB_Ca4 [spine] + D34_75 [spine] <=> CaM_Ca4_CaNAB_Ca4_D34_75 [spine]
   rate = spine * (kf_enz(kcat_CaM_Ca4_CaNAB_Ca4_D34_75, KM_CaM_Ca4_CaNAB_Ca4_D34_75) * CaM_Ca4_CaNAB_Ca4 * D34_75 - kb_enz(kcat_CaM_Ca4_CaNAB_Ca4_D34_75) * CaM_Ca4_CaNAB_Ca4_D34_75)
116. CaM_Ca4_CaNAB_Ca4_D75_release: CaM_Ca4_CaNAB_Ca4_D34_75 [spine] => CaM_Ca4_CaNAB_Ca4 [spine] + D75 [spine]
   rate = spine * kcat_CaM_Ca4_CaNAB_Ca4_D34_75 * CaM_Ca4_CaNAB_Ca4_D34_75
117. CaM_Ca4_CaNAB_Ca4_D34_137_formation: CaM_Ca4_CaNAB_Ca4 [spine] + D34_137 [spine] <=> CaM_Ca4_CaNAB_Ca4_D34_137 [spine]
   rate = spine * (kf_enz(kcat_CaM_Ca4_CaNAB_Ca4_D34_137, KM_CaM_Ca4_CaNAB_Ca4_D34_137) * CaM_Ca4_CaNAB_Ca4 * D34_137 - kb_enz(kcat_CaM_Ca4_CaNAB_Ca4_D34_137) * CaM_Ca4_CaNAB_Ca4_D34_137)
118. CaM_Ca4_CaNAB_Ca4_D137_release: CaM_Ca4_CaNAB_Ca4_D34_137 [spine] => CaM_Ca4_CaNAB_Ca4 [spine] + D137 [spine]
   rate = spine * kcat_CaM_Ca4_CaNAB_Ca4_D34_137 * CaM_Ca4_CaNAB_Ca4_D34_137
119. CaM_Ca4_CaNAB_Ca4_D34_75_137_formation: CaM_Ca4_CaNAB_Ca4 [spine] + D34_75_137 [spine] <=> CaM_Ca4_CaNAB_Ca4_D34_75_137 [spine]
   rate = spine * (kf_enz(kcat_CaM_Ca4_CaNAB_Ca4_D34_75_137, KM_CaM_Ca4_CaNAB_Ca4_D34_75_137) * CaM_Ca4_CaNAB_Ca4 * D34_75_137 - kb_enz(kcat_CaM_Ca4_CaNAB_Ca4_D34_75_137) * CaM_Ca4_CaNAB_Ca4_D34_75_137)
120. CaM_Ca4_CaNAB_Ca4_D75_137_release: CaM_Ca4_CaNAB_Ca4_D34_75_137 [spine] => CaM_Ca4_CaNAB_Ca4 [spine] + D75_137 [spine]
   rate = spine * kcat_CaM_Ca4_CaNAB_Ca4_D34_75_137 * CaM_Ca4_CaNAB_Ca4_D34_75_137
121. CaM_Ca4_CaNAB_Ca4_PP1_D34_formation: CaM_Ca4_CaNAB_Ca4 [spine] + PP1_D34 [spine] <=> CaM_Ca4_CaNAB_Ca4_PP1_D34 [spine]
   rate = spine * (kf_enz(kcat_CaM_Ca4_CaNAB_Ca4_PP1_D34, KM_CaM_Ca4_CaNAB_Ca4_PP1_D34) * CaM_Ca4_CaNAB_Ca4 * PP1_D34 - kb_enz(kcat_CaM_Ca4_CaNAB_Ca4_PP1_D34) * CaM_Ca4_CaNAB_Ca4_PP1_D34)
122. CaM_Ca4_CaNAB_Ca4_PP1_D_release: CaM_Ca4_CaNAB_Ca4_PP1_D34 [spine] => CaM_Ca4_CaNAB_Ca4 [spine] + PP1_D [spine]
   rate = spine * kcat_CaM_Ca4_CaNAB_Ca4_PP1_D34 * CaM_Ca4_CaNAB_Ca4_PP1_D34
123. CaM_Ca4_CaNAB_Ca4_PP1_D34_75_formation: CaM_Ca4_CaNAB_Ca4 [spine] + PP1_D34_75 [spine] <=> CaM_Ca4_CaNAB_Ca4_PP1_D34_75 [spine]
   rate = spine * (kf_enz(kcat_CaM_Ca4_CaNAB_Ca4_PP1_D34_75, KM_CaM_Ca4_CaNAB_Ca4_PP1_D34_75) * CaM_Ca4_CaNAB_Ca4 * PP1_D34_75 - kb_enz(kcat_CaM_Ca4_CaNAB_Ca4_PP1_D34_75) * CaM_Ca4_CaNAB_Ca4_PP1_D34_75)
124. CaM_Ca4_CaNAB_Ca4_PP1_D75_release: CaM_Ca4_CaNAB_Ca4_PP1_D34_75 [spine] => CaM_Ca4_CaNAB_Ca4 [spine] + PP1_D75 [spine]
   rate = spine * kcat_CaM_Ca4_CaNAB_Ca4_PP1_D34_75 * CaM_Ca4_CaNAB_Ca4_PP1_D34_75
125. CaM_Ca4_CaNAB_Ca4_PP1_D34_137_formation: CaM_Ca4_CaNAB_Ca4 [spine] + PP1_D34_137 [spine] <=> CaM_Ca4_CaNAB_Ca4_PP1_D34_137 [spine]
   rate = spine * (kf_enz(kcat_CaM_Ca4_CaNAB_Ca4_PP1_D34_137, KM_CaM_Ca4_CaNAB_Ca4_PP1_D34_137) * CaM_Ca4_CaNAB_Ca4 * PP1_D34_137 - kb_enz(kcat_CaM_Ca4_CaNAB_Ca4_PP1_D34_137) * CaM_Ca4_CaNAB_Ca4_PP1_D34_137)
126. CaM_Ca4_CaNAB_Ca4_PP1_D137_release: CaM_Ca4_CaNAB_Ca4_PP1_D34_137 [spine] => CaM_Ca4_CaNAB_Ca4 [spine] + PP1_D137 [spine]
   rate = spine * kcat_CaM_Ca4_CaNAB_Ca4_PP1_D34_137 * CaM_Ca4_CaNAB_Ca4_PP1_D34_137
127. CaM_Ca4_CaNAB_Ca4_PP1_D34_75_137_formation: CaM_Ca4_CaNAB_Ca4 [spine] + PP1_D34_75_137 [spine] <=> CaM_Ca4_CaNAB_Ca4_PP1_D34_75_137 [spine]
   rate = spine * (kf_enz(kcat_CaM_Ca4_CaNAB_Ca4_PP1_D34_75_137, KM_CaM_Ca4_CaNAB_Ca4_PP1_D34_75_137) * CaM_Ca4_CaNAB_Ca4 * PP1_D34_75_137 - kb_enz(kcat_CaM_Ca4_CaNAB_Ca4_PP1_D34_75_137) * CaM_Ca4_CaNAB_Ca4_PP1_D34_75_137)
128. CaM_Ca4_CaNAB_Ca4_PP1_D75_137_release: CaM_Ca4_CaNAB_Ca4_PP1_D34_75_137 [spine] => CaM_Ca4_CaNAB_Ca4 [spine] + PP1_D75_137 [spine]
   rate = spine * kcat_CaM_Ca4_CaNAB_Ca4_PP1_D34_75_137 * CaM_Ca4_CaNAB_Ca4_PP1_D34_75_137
129. CaM_Ca4_CaNAB_Ca4_I1_p_formation: CaM_Ca4_CaNAB_Ca4 [spine] + I1_p [spine] <=> CaM_Ca4_CaNAB_Ca4_I1_p [spine]
   rate = spine * (kf_enz(kcat_CaM_Ca4_CaNAB_Ca4_I1_p, KM_CaM_Ca4_CaNAB_Ca4_I1_p) * CaM_Ca4_CaNAB_Ca4 * I1_p - kb_enz(kcat_CaM_Ca4_CaNAB_Ca4_I1_p) * CaM_Ca4_CaNAB_Ca4_I1_p)
130. CaM_Ca4_CaNAB_Ca4_I1_release: CaM_Ca4_CaNAB_Ca4_I1_p [spine] => CaM_Ca4_CaNAB_Ca4 [spine] + I1 [spine]
   rate = spine * kcat_CaM_Ca4_CaNAB_Ca4_I1_p * CaM_Ca4_CaNAB_Ca4_I1_p
131. CaM_Ca4_CaNAB_Ca4_PP1_I1_p_formation: CaM_Ca4_CaNAB_Ca4 [spine] + PP1_I1_p [spine] <=> CaM_Ca4_CaNAB_Ca4_PP1_I1_p [spine]
   rate = spine * (kf_enz(kcat_CaM_Ca4_CaNAB_Ca4_PP1_I1_p, KM_CaM_Ca4_CaNAB_Ca4_PP1_I1_p) * CaM_Ca4_CaNAB_Ca4 * PP1_I1_p - kb_enz(kcat_CaM_Ca4_CaNAB_Ca4_PP1_I1_p) * CaM_Ca4_CaNAB_Ca4_PP1_I1_p)
132. CaM_Ca4_CaNAB_Ca4_PP1_I1_release: CaM_Ca4_CaNAB_Ca4_PP1_I1_p [spine] => CaM_Ca4_CaNAB_Ca4 [spine] + PP1_I1 [spine]
   rate = spine * kcat_CaM_Ca4_CaNAB_Ca4_PP1_I1_p * CaM_Ca4_CaNAB_Ca4_PP1_I1_p
133. CaM_Ca4_CaNAB_Ca4_CK1p_formation: CaM_Ca4_CaNAB_Ca4 [spine] + CK1p [spine] <=> CaM_Ca4_CaNAB_Ca4_CK1p [spine]
   rate = spine * (kf_enz(kcat_CaM_Ca4_CaNAB_Ca4_CK1p, KM_CaM_Ca4_CaNAB_Ca4_CK1p) * CaM_Ca4_CaNAB_Ca4 * CK1p - kb_enz(kcat_CaM_Ca4_CaNAB_Ca4_CK1p) * CaM_Ca4_CaNAB_Ca4_CK1p)
134. CaM_Ca4_CaNAB_Ca4_CK1_release: CaM_Ca4_CaNAB_Ca4_CK1p [spine] => CaM_Ca4_CaNAB_Ca4 [spine] + CK1 [spine]
   rate = spine * kcat_CaM_Ca4_CaNAB_Ca4_CK1p * CaM_Ca4_CaNAB_Ca4_CK1p
135. tot_CaM_CAMKII_CaMKII_CaM_formation: tot_CaM_CAMKII [spine] + CaMKII_CaM [spine] <=> tot_CaM_CAMKII_CaMKII_CaM [spine]
   rate = spine * (kf_enz(kcat_tot_CaM_CAMKII_CaMKII_CaM, KM_tot_CaM_CAMKII_CaMKII_CaM) * tot_CaM_CAMKII * CaMKII_CaM - kb_enz(kcat_tot_CaM_CAMKII_CaMKII_CaM) * tot_CaM_CAMKII_CaMKII_CaM)
136. tot_CaM_CAMKII_CaMKII_Thr286p_CaM_release: tot_CaM_CAMKII_CaMKII_CaM [spine] => tot_CaM_CAMKII [spine] + CaMKII_Thr286p_CaM [spine]
   rate = spine * kcat_tot_CaM_CAMKII_CaMKII_CaM * tot_CaM_CAMKII_CaMKII_CaM
137. tot_CaM_CAMKII_CaMKII_Thr286_formation: tot_CaM_CAMKII [spine] + CaMKII_Thr286 [spine] <=> tot_CaM_CAMKII_CaMKII_Thr286 [spine]
   rate = spine * (kf_enz(kcat_tot_CaM_CAMKII_CaMKII_Thr286, KM_tot_CaM_CAMKII_CaMKII_Thr286) * tot_CaM_CAMKII * CaMKII_Thr286 - kb_enz(kcat_tot_CaM_CAMKII_CaMKII_Thr286) * tot_CaM_CAMKII_CaMKII_Thr286)
138. tot_CaM_CAMKII_CaMKII_Thr286_305_release: tot_CaM_CAMKII_CaMKII_Thr286 [spine] => tot_CaM_CAMKII [spine] + CaMKII_Thr286_305 [spine]
   rate = spine * kcat_tot_CaM_CAMKII_CaMKII_Thr286 * tot_CaM_CAMKII_CaMKII_Thr286
139. tot_autonomous_CaMKII_CaMKII_CaM_formation: tot_autonomous_CaMKII [spine] + CaMKII_CaM [spine] <=> tot_autonomous_CaMKII_CaMKII_CaM [spine]
   rate = spine * (kf_enz(kcat_tot_autonomous_CaMKII_CaMKII_CaM, KM_tot_autonomous_CaMKII_CaMKII_CaM) * tot_autonomous_CaMKII * CaMKII_CaM - kb_enz(kcat_tot_autonomous_CaMKII_CaMKII_CaM) * tot_autonomous_CaMKII_CaMKII_CaM)
140. tot_autonomous_CaMKII_CaMKII_Thr286p_CaM_release: tot_autonomous_CaMKII_CaMKII_CaM [spine] => tot_autonomous_CaMKII [spine] + CaMKII_Thr286p_CaM [spine]
   rate = spine * kcat_tot_autonomous_CaMKII_CaMKII_CaM * tot_autonomous_CaMKII_CaMKII_CaM
141. tot_autonomous_CaMKII_CaMKII_Thr286_formation: tot_autonomous_CaMKII [spine] + CaMKII_Thr286 [spine] <=> tot_autonomous_CaMKII_CaMKII_Thr286 [spine]
   rate = spine * (kf_enz(kcat_tot_autonomous_CaMKII_CaMKII_Thr286, KM_tot_autonomous_CaMKII_CaMKII_Thr286) * tot_autonomous_CaMKII * CaMKII_Thr286 - kb_enz(kcat_tot_autonomous_CaMKII_CaMKII_Thr286) * tot_autonomous_CaMKII_CaMKII_Thr286)
142. tot_autonomous_CaMKII_CaMKII_Thr286_305_release: tot_autonomous_CaMKII_CaMKII_Thr286 [spine] => tot_autonomous_CaMKII [spine] + CaMKII_Thr286_305 [spine]
   rate = spine * kcat_tot_autonomous_CaMKII_CaMKII_Thr286 * tot_autonomous_CaMKII_CaMKII_Thr286
143. CaMKII_act_GluR_845p_formation: CaMKII_act [spine] + GluR_845p [spine] <=> CaMKII_act_GluR_845p [spine]
   rate = spine * (kf_enz(kcat_CaMKII_act_GluR_845p, KM_CaMKII_act_GluR_845p) * CaMKII_act * GluR_845p - kb_enz(kcat_CaMKII_act_GluR_845p) * CaMKII_act_GluR_845p)
144. CaMKII_act_GluR_831p_845p_release: CaMKII_act_GluR_845p [spine] => CaMKII_act [spine] + GluR_831p_845p [spine]
   rate = spine * kcat_CaMKII_act_GluR_845p * CaMKII_act_GluR_845p
145. CaMKII_act_GluR_I_845p_formation: CaMKII_act [spine] + GluR_I_845p [spine] <=> CaMKII_act_GluR_I_845p [spine]
   rate = spine * (kf_enz(kcat_CaMKII_act_GluR_I_845p, KM_CaMKII_act_GluR_I_845p) * CaMKII_act * GluR_I_845p - kb_enz(kcat_CaMKII_act_GluR_I_845p) * CaMKII_act_GluR_I_845p)
146. CaMKII_act_GluR_I_831p_845p_release: CaMKII_act_GluR_I_845p [spine] => CaMKII_act [spine] + GluR_I_831p_845p [spine]
   rate = spine * kcat_CaMKII_act_GluR_I_845p * CaMKII_act_GluR_I_845p